Candidate Homo sapiens genes, from OCR of the figure and alias matching: ACSM3

Caption: Pathways of cellular one carbon metabolism (details in text).Green: transmethylation cycle; yellow: transsulfuration cascade; black; mitochondrial and cytosolic folate metabolism pathway.
Paper: One Carbon Metabolism in Pregnancy: Impact on Maternal, Fetal and Neonatal Health. Satish C Kalhan. Mol Cell Endocrinol. ;435:48-60. PMC5014566, Figure 1
Pathway figure: Pathways of cellular one carbon metabolism (details in text).Green: transmethylation cycle; yellow: transsulfuration cascade; black; mitochondrial and cytosolic folate metabolism pathway
